SynGO synapse annotation of Gnb5
GO-CAM causal activity model. Organism: Mus musculus.
Rationale: Figure 5: Electron micrographs of the stratum radiatum of the hippocampal CA1 region showing immunoparticles for Gβ5 (GNB5), as detected using a pre-embedding immunogold method. Synaptic localization was mostly to postsynapses with sparse labeling (5% of total particles) at presynaptic sites. Futher, extensive dendritic labeling was observed.. Experimental description: M&M: "Six young adult (P30) OF-1 mice obtained from the Animal House Facility at the School of Medicine of the University of Castilla-La Mancha were used in immunohistochemical experiments at the light and electron microscopic level." "Affinity-purified rabbit anti-Rgs7 and rabbit anti-Gβ5 were generated and characterized previously (Cao et al., 2008; Xie et al., 2012)." PMID:21766168

Annotated activities:
1. activity of Gnb5 [electron microscopy, immunodetection assay: PMID 23804514]
   occurs in: presynaptic membrane (part of hippocampal formation) [PMID 23804514]

Gene products: Gnb5